MNXR164099: reaction in the MetaNetX namespace

Reaction: a coelenterazine-[coelenterazine-binding protein] (MNXM1096797) = an apo-[coelenterazine-binding protein] (MNXM1096798) + a coelenterazine (MNXM743853)
Not balanced or not checked.
Compounds:
- a coelenterazine-[coelenterazine-binding protein] (MNXM1096797; metacycM:Coelenterazine-CBP), C20H14N3O*4, charge 0, SMILES [*]~N1C(C2=CC=C([*])C=C2)=CN2C(=O)C(CC3=CC=C([*])C=C3)=NC2=C1C[*]
- an apo-[coelenterazine-binding protein] (MNXM1096798; metacycM:Coelenterazine-binding-proteins)
- a coelenterazine (MNXM743853; metacycM:Coelenterazines), C20H14N3O*3, charge 0, SMILES [*]CC1=C2N=C(CC3=CC=C([*])C=C3)C(=O)N2C=C(C2=CC=C([*])C=C2)N1

The same reaction in each source database:
- MetaCyc RXN-18858: a coelenterazine + an apo-[coelenterazine-binding protein] => a coelenterazine-[coelenterazine-binding protein]
